Biosynthetic pathway for UA and flocculosin
Beta Hydroxylation of Glycolipids from Ustilago maydis and Pseudozyma flocculosa by an NADPH-Dependent β-Hydroxylase. Beate Teichmann, et al. Appl Environ Microbiol. 2011 Nov;77(21):7823-7829. PMC3209136, F2

Biosynthetic pathway for UA and flocculosin. Enzyme names are provided to the right of the arrows (left, U. maydis enzyme; right, P. flocculosa enzyme). Cyp1 and Cyp2, cytochrome P450 monooxygenases; Ugt1/Fgt1, UDP glucose-dependent glycosyl transferases; Uat2/Fat2 and Fat3, acetyltransferases; Uat1/Fat1, acyltransferases; Ahd1, α-hydroxylase.

Possible Homo sapiens genes, matched automatically to the figure's text: FAT2, FAT3, FAT1
